NF-kB2 Genetic Variations are Significantly Associated with Non-Small Cell Lung Cancer Risk and Overall Survival
NF-kB2 Genetic Variations are Significantly Associated with Non-Small Cell Lung Cancer Risk and Overall Survival. Foteinos-Ioannis D. Dimitrakopoulos, et al. Sci Rep. 2018;8:5259. PMC5869671, F1

(A) Schematic diagram of the alternative pathway of NF-kB (Reprinted from Lung Cancer, 89, 3, Dimitrakopoulos et al., 311–319, Variant of BCL3 gene is strongly associated with five-year survival of non-small-cell lung cancer patients, 2015, with permission from Elsevier). (B) Genomic positions of studied SNPs in NF-kB2 gene. (C) The study design outline. Abbreviations: BAFFR; tumor necrosis factor receptor superfamily member 13 C, CD40; CD40 molecule, TNF receptor superfamily member 5, LTβR; Lymphotoxin Beta Receptor (TNFR Superfamily, Member 3), RANK; Receptor Activator Of Nuclear Factor-Kappa B, NIK; NF-Kappa-Beta-Inducing Kinase, IKKα; IκB Kinase α, p100; nuclear factor NF-kappa-B p100 subunit, p52; nuclear factor NF-kappa-B p52 subunit, RELB; Transcription factor RelB, BCL3; B-Cell CLL/Lymphoma 3, FBXL15; F-Box and Leucine-Rich Repeat Protein 15, GBF1; Golgi Brefeldin A Resistant Guanine Nucleotide Exchange Factor 1, NF-kB2; nuclear factor-kappa B2, RPARP-AS1; RPARP antisense RNA 1.

Candidate Homo sapiens genes, from OCR of the figure and alias matching: CD40, LTBR, RELB, GBF1, FBXL15
